Tumour heterogeneity and intercellular networks of nasopharyngeal carcinoma at single cell resolution
Tumour heterogeneity and intercellular networks of nasopharyngeal carcinoma at single cell resolution. Yang Liu, et al. Nat Commun. 2021;12:741. PMC7854640, F7

EBV infects nasopharyngeal epithelial cells and participates in the tumorigenic process of NPC. EBV-positive malignant NPC cells secret a variety of chemokines (CX3CL1, etc.) and initiate the recruitment and tumoral infiltration of multiple immune cells with the chemokines receptors from the peripheral blood. Multiple tumour infiltrating immune cells activate EGFR and Notch pathway in EBV-positive malignant NPC cells. Naive CD8+ cells infiltrate to the lesion and develop to effector and further exhausted CD8+ cells. Peripheral DCs infiltrate to the tumour and differentiate into LAMP3+ DCs. The mature LAMP3+ DCs with the expression of PD-L1/PD-L2 interact with PD1 on CD8+ T cells whereby the signalling restrains the activation of CD8+ T cells and promotes their exhaustion. Treg cells interact with LAMP3+ DCs through CTLA4-CD80/CD86, which might limit the antigen presentation process of DCs and promote the secretion of IDO1 to induce the proliferation of Treg cells. The intensive cell-cell interactions among LAMP3+ DCs, Treg cells, exhausted CD8+ T cells, and malignant cells foster an immune-suppressive niche for the tumour microenvironment of NPC.

Possible Homo sapiens genes, matched automatically to the figure's text: NOTCH2, JAG1, EGFR, CX3CL1, CXCL13, LAMP3, CD4, CX3CR1, CCR4, CXCR5
